Organism: Homo sapiens
Source: Almen2009, classes

Members (2):
1. SLC19A2, SLC19A3

Category: MFS;SLC;SLC19